Ma2007_HumanMetabol_woEnergy (BioModels MODEL2021729243) (part 11 of 11)

Publication: PMID 17882155

2391. R00669: N-Acetylornithine => L-Ornithine
2392. R02396: Carnitine => O-Acetylcarnitine
2393. R01986: 4-Aminobutanal <=> 4-Aminobutanoate
2394. R02549: 4-Aminobutanal <=> 4-Aminobutanoate
2395. RE0691: 4-Aminobutanal <=> 1-pyrroline
2396. RE1537: N1-Acetylspermidine => Putrescine + acetamidopropanal
2397. RE1236: N1-Acetylspermidine <=> N1,N8-diacetylspermidine
2398. R00497: gamma-L-Glutamyl-L-cysteine + Glycine => Glutathione
2399. R02743: gamma-L-Glutamyl-L-cysteine => 5-Oxoproline + L-Cysteine
2400. RE1238: Spermine <=> N1-Acetylspermine
2401. RE0688: Spermine => spermine monoaldehyde
2402. R01644: 4-Hydroxybutanoic acid <=> Succinate semialdehyde
2403. R00488: N-Acetyl-L-aspartate => L-Aspartate
2404. R00526: N-Formyl-L-aspartate => Formate + L-Aspartate
2405. R01920: S-Adenosylmethioninamine + Putrescine => 5'-Methylthioadenosine + Spermidine
2406. R02869: S-Adenosylmethioninamine + Spermidine => 5'-Methylthioadenosine + Spermine
2407. R03291: trans-4-Hydroxy-L-proline <=> L-1-Pyrroline-3-hydroxy-5-carboxylate
2408. R03293: trans-4-Hydroxy-L-proline <=> L-1-Pyrroline-3-hydroxy-5-carboxylate
2409. R03294: trans-4-Hydroxy-L-proline <=> L-1-Pyrroline-3-hydroxy-5-carboxylate
2410. R00245: L-Glutamate 5-semialdehyde <=> L-Glutamate
2411. R03313: L-Glutamate 5-semialdehyde <=> L-Glutamyl 5-phosphate
2412. R03314: L-Glutamate 5-semialdehyde <=> (S)-1-Pyrroline-5-carboxylate
2413. R03522: RX + Glutathione <=> R-S-Glutathione
2414. R00899: Cys-Gly => L-Cysteine
2415. R05577: tRNA(Asp) + L-Aspartate => L-Aspartyl-tRNA(Asp)
2416. R05578: tRNA(Glu) + L-Glutamate => L-Glutamyl-tRNA(Glu)
2417. R00251: 5-Oxoproline => L-Glutamate
2418. R03916: R-S-Glutathione <=> R-S-Alanylglycine + L-Glutamate
2419. RE2034: (S)-2-Aminobutanoate <=> 2-Oxobutanoate
2420. RE1539: N1-Acetylspermine => Spermidine + acetamidopropanal
2421. RE1240: N1-Acetylspermine <=> N1,N12-Diacetylspermine
2422. R03534: 2-Hydroxyglutarate <=> 2-Oxoglutarate
2423. R04025: N-Acetylputrescine => N4-Acetylaminobutanal
2424. R03180: 4-Guanidinobutanamide => 4-Guanidinobutanoate
2425. R01086: N-(L-Arginino)succinate => Fumarate + L-Arginine
2426. RE1538: N1,N12-Diacetylspermine => N1-Acetylspermidine + acetamidopropanal
2427. R04217: N2-Succinyl-L-ornithine <=> N2-Succinyl-L-glutamate 5-semialdehyde
2428. R04221: cis-4-Hydroxy-D-proline => 1-Pyrroline-4-hydroxy-2-carboxylate
2429. R03749: (5-L-Glutamyl)-L-amino acid <=> 5-Oxoproline + L-Amino acid
2430. R00707: (S)-1-Pyrroline-5-carboxylate <=> L-Glutamate
2431. R00708: (S)-1-Pyrroline-5-carboxylate <=> L-Glutamate
2432. R04444: L-1-Pyrroline-3-hydroxy-5-carboxylate <=> L-erythro-4-Hydroxyglutamate
2433. R04445: L-1-Pyrroline-3-hydroxy-5-carboxylate <=> L-erythro-4-Hydroxyglutamate
2434. R03421: N4-(Acetyl-beta-D-glucosaminyl)asparagine => N-Acetyl-beta-D-glucosaminylamine + L-Aspartate
2435. R04951: R-S-Alanine + Glycine <=> R-S-Alanylglycine
2436. R05049: N2-Succinyl-L-glutamate 5-semialdehyde <=> N2-Succinyl-L-glutamate
2437. R00111: N-(omega)-Hydroxyarginine => Nitric oxide
2438. R05050: N4-Acetylaminobutanal <=> 4-Acetamidobutanoate
2439. R05051: L-erythro-4-Hydroxyglutamate <=> L-4-Hydroxyglutamate semialdehyde
2440. R05052: L-erythro-4-Hydroxyglutamate <=> D-4-Hydroxy-2-oxoglutarate
2441. RE2644: N-acetyl-L-asparagine <=> L-Asparagine
2442. RE2040: gama-L-glutamyl-L-alpha-aminobutyrate <=> 5-Oxo-L-proline + (S)-2-Aminobutanoate
2443. RE2041: gama-glutamylglutathione <=> 5-Oxo-L-proline
2444. RE0827: spermine monoaldehyde => spermine dialdehyde
2445. RE2335: spermine monoaldehyde <=> spermic acid 1
2446. RE3368: spermine dialdehyde <=> spermic acid 2
2447. RE3367: spermidine monoaldehyde 1 => spermidine dialdehyde
2448. RE2333: spermidine monoaldehyde 1 <=> putreanine
2449. RE2334: spermidine monoaldehyde 2 <=> isoputreanine
2450. RE0690: spermidine monoaldehyde 2 => spermidine dialdehyde
2451. RE3369: spermidine dialdehyde <=> spermidic acid
2452. RE1898: dehydrospermidine <=> 1,3-Diaminopropane + 1-pyrroline
2453. RE2646: gama-L-glutamyl-dipeptide <=> 5-Oxo-L-proline + Dipeptide
2454. R00927: Propanoyl-CoA + Acetyl-CoA => 2-Methylacetoacetyl-CoA
2455. R01859: Propanoyl-CoA => (S)-2-Methyl-3-oxopropanoyl-CoA
2456. R03657: L-Leucine + tRNA(Leu) => L-Leucyl-tRNA
2457. R01090: L-Leucine <=> 4-Methyl-2-oxopentanoate
2458. R01210: 3-Methyl-2-oxobutanoic acid => 2-Methylpropanoyl-CoA
2459. R01701: 3-Methyl-2-oxobutanoic acid => S-(2-Methylpropanoyl)-dihydrolipoamide
2460. R03665: L-Valine + tRNA(Val) => L-Valyl-tRNA(Val)
2461. R01214: L-Valine <=> 3-Methyl-2-oxobutanoic acid
2462. R01651: 4-Methyl-2-oxopentanoate => 3-Methylbutanoyl-CoA
2463. R01702: 4-Methyl-2-oxopentanoate => S-(3-Methylbutanoyl)-dihydrolipoamide
2464. RE1266: 4-Methyl-2-oxopentanoate => beta-hydroxy-beta-methylbutyrate
2465. R00922: 2-Methyl-3-oxopropanoate => Propanoyl-CoA
2466. R01360: (S)-3-Hydroxy-3-methylglutaryl-CoA => Acetyl-CoA + Acetoacetate
2467. R02085: (S)-3-Hydroxy-3-methylglutaryl-CoA <=> 3-Methylglutaconyl-CoA
2468. R03656: L-Isoleucine + tRNA(Ile) => L-Isoleucyl-tRNA(Ile)
2469. R02198: L-Isoleucine <=> 3-Methyl-2-oxopentanoate
2470. R02197: L-Isoleucine => 3-Methyl-2-oxopentanoate + NH3
2471. R02199: L-Isoleucine <=> (3R)-3-Methyl-2-oxopentanoic acid
2472. RE3326: 2-Methylpropanoyl-CoA + Dihydrolipoamide <=> S-(2-Methylpropanoyl)-dihydrolipoamide
2473. R02660: 2-Methylpropanoyl-CoA => 2-Methylprop-2-enoyl-CoA
2474. R02661: 2-Methylpropanoyl-CoA <=> 2-Methylprop-2-enoyl-CoA
2475. R03170: 2-Methylbutanoyl-CoA => 2-Methylbut-2-enoyl-CoA
2476. R03172: 2-Methylbutanoyl-CoA <=> 2-Methylbut-2-enoyl-CoA
2477. R02047: 3-Hydroxy-2-methylpropanoate <=> 2-Methyl-3-oxopropanoate
2478. R03871: Methylmalonate => (S)-Methylmalonate semialdehyde
2479. R04095: 3-Methylbutanoyl-CoA => 3-Methylcrotonyl-CoA
2480. R04138: 3-Methylcrotonyl-CoA => 3-Methylglutaconyl-CoA
2481. R04188: L-3-Amino-isobutanoate <=> (S)-Methylmalonate semialdehyde
2482. RE2453: 2-Methylbut-2-enoyl-CoA + HCO3- <=> 2-methylglutaconyl-CoA
2483. R04224: 2-Methylprop-2-enoyl-CoA <=> (S)-3-Hydroxyisobutyryl-CoA
2484. R03171: 3-Methyl-2-oxopentanoate => 2-Methylbutanoyl-CoA
2485. R04225: 3-Methyl-2-oxopentanoate => S-(2-Methylbutanoyl)-dihydrolipoamide
2486. R04203: (2S,3S)-3-Hydroxy-2-methylbutanoyl-CoA <=> 2-Methylacetoacetyl-CoA
2487. R04204: (2S,3S)-3-Hydroxy-2-methylbutanoyl-CoA <=> 2-Methylbut-2-enoyl-CoA
2488. RE1554: (2S,3S)-3-Hydroxy-2-methylbutanoyl-CoA <=> 2-Methylbut-2-enoyl-CoA
2489. R04137: 3-Hydroxyisovaleryl-CoA <=> 3-Methylcrotonyl-CoA
2490. R05064: (S)-3-Hydroxyisobutyryl-CoA <=> (S)-3-Hydroxyisobutyrate
2491. R05066: (S)-3-Hydroxyisobutyrate <=> (S)-Methylmalonate semialdehyde
2492. R00935: (S)-Methylmalonate semialdehyde => Propanoyl-CoA
2493. R03869: (S)-Methylmalonate semialdehyde <=> Methylmalonate
2494. RE2292: alpha-hydroxyisocaproic acid <=> 4-Methyl-2-oxopentanoate
2495. RE2454: 2-methylglutaconyl-CoA <=> 2-methylglutaconic acid
2496. RE2670: Acyl-CoA + Retinol <=> Retinyl ester
2497. RE2671: Phosphatidylethanolamine + Retinal <=> APE
2498. RE2672: Retinal + APE <=> A2PE-H2
2499. R02125: Retinal => Retinoate
2500. RE2653: Retinal <=> 11-cis-Retinal
2501. RE2651: Retinal <=> 9-cis-retinal
2502. RE2655: Retinal <=> 13-cis-retinal
2503. RE1906: Retinal => 4-OH-retinal
2504. R02124: Retinol <=> Retinal
2505. RE2656: Retinol <=> 9-cis-retinol
2506. RE1938: Retinol => 4-hydroxyvitamin A1
2507. RE2251: Retinol <=> anhydroretinol
2508. RE2657: Retinol <=> 13-cis-retinol
2509. R02902: Retinoate => all-trans-Retinoyl-beta-glucuronide
2510. RE2658: Retinoate <=> 9-cis-retinoate
2511. RE2659: Retinoate <=> 13-cis-retinoate
2512. RE1908: Retinoate => 4-hydroxy-all-trans-retinoate
2513. RE1943: Retinoate => 18-hydroxy-all-trans-retinoate
2514. R03048: 11-cis-Retinol <=> 11-cis-Retinal
2515. RE2669: Retinyl ester <=> Retinol
2516. R00032: beta-Carotene + Oxygen => Retinal
2517. RE2152: vitamin A2 <=> all-trans-3,4-didehydroretinoate
2518. RE1907: 9-cis-retinoate <=> 9,13-cis-retinoate
2519. RE1941: 9-cis-retinoate => 4-oxo-9-cis-retinoate
2520. RE2150: 9-cis-retinoate => 9-cis-retinoyl-beta-D-glucuronide
2521. RE1900: 9-cis-retinol <=> 9-cis-retinal
2522. RE1939: 4-hydroxyvitamin A1 => 4-oxovitamin A1
2523. RE2147: 13-cis-retinoate => 13-cis-retinoyl-beta-D-glucuronide
2524. RE2248: 13-cis-retinoate => 5,6-epoxy-13-cis-retinoate
2525. RE2249: 13-cis-retinoate => 5,8-epoxy-13-cis-retinoate
2526. RE1942: 13-cis-retinoate => 4-oxo-13-cis-retinoate
2527. RE2146: rac-5,6-epoxy-retinoate => rac-5,6-epoxy-retinoyl-beta-D-glucuronide
2528. RE1940: 4-hydroxy-all-trans-retinoate => 4-oxo-all-trans-retinoate
2529. RE2148: 4-hydroxy-all-trans-retinoate => rac-4-hydroxy-4-O-(beta-D-glucuronide)-all-trans-retinoate
2530. RE2149: 4-hydroxy-all-trans-retinyl acetate => rac-4-hydroxy-4-O-(beta-D-glucuronide)-all-trans-retinyl acetate
2531. RE1901: 9-cis-retinal <=> 9-cis-retinoate
2532. RE1905: 9-cis-retinal => 4-OH-9-cis-retinal
2533. RE3050: 13-cis-retinal <=> Retinoate
2534. RE1903: 13-cis-retinal <=> 13-cis-retinoate
2535. RE1904: 13-cis-retinal => 4-OH-13-cis-retinal
2536. RE1902: 13-cis-retinol <=> 13-cis-retinal
2537. RE1937: 4-OH-9-cis-retinal => 4-oxo-9-cis-retinal
2538. RE1936: 4-OH-retinal => 4-oxoretinal
2539. RE2252: 4-oxo-9-cis-retinoate <=> 9-cis-4-oxo-13,14-dihydro-retinoate
2540. RE2151: 4-oxo-9-cis-retinoate => 4-oxo-9-cis-retinoyl-beta-glucuronide
2541. RE2138: N-retinylidene-N-retinylethanolamine <=> iso-A2E(13-cis)
2542. RE2139: N-retinylidene-N-retinylethanolamine <=> iso-A2E(11-cis)
2543. RE2140: N-retinylidene-N-retinylethanolamine <=> iso-A2E(9-cis)
2544. RE2141: N-retinylidene-N-retinylethanolamine <=> iso-A2E(9,13-di-cis)
2545. RE2202: N-retinylidene-N-retinylethanolamine <=> iso-A2E(9'-cis)
2546. RE2203: N-retinylidene-N-retinylethanolamine <=> iso-A2E(11'-cis)
2547. RE2250: 13,14-epoxy-retinol <=> 14-hydroxy-4,14-retro-retinol
2548. RE2452: 13,14-epoxy-retinol <=> 13,14-dihydroxy-retinol
2549. RE3007: 9-cis-beta-carotene => 9-cis-retinal
2550. RE2674: A2PE <=> Phosphatidate + N-retinylidene-N-retinylethanolamine
2551. RE2673: A2PE-H2 <=> A2PE
2552. RE2819: Thiamin diphosphate <=> Thiamin monophosphate
2553. R00616: Thiamin diphosphate => Thiamin triphosphate
2554. R00619: Thiamin => Thiamin diphosphate
2555. RE2820: Thiamin monophosphate <=> Thiamin
2556. R00618: Thiamin triphosphate => Thiamin diphosphate
2557. RE2493: Cob(II)alamin => Methylcobalamin
2558. R00107: Aquacob(III)alamin <=> Cob(II)alamin
2559. RN0033: Cyanocob(III)alamin <=> Cob(II)alamin
2560. R00160: FAD => FMN
2561. RE3347: FAD <=> FADH2
2562. R00161: FMN => FAD
2563. R00548: FMN => Riboflavin
2564. RE3350: FMN <=> Reduced FMN
2565. R00549: Riboflavin => FMN
2566. RE2817: Reduced FMN <=> FMN
2567. R00555: NAD+ + L-Arginine <=> Nicotinamide + N(omega)-(ADP-D-ribosyl)-L-arginine
2568. R00104: NAD+ => NADP+
2569. R00112: NAD+ <=> NADP+
2570. R00102: NAD+ => Nicotinamide
2571. R00103: NAD+ => Nicotinamide D-ribonucleotide
2572. R00100: NADH + Ferricytochrome b5 <=> NAD+ + Ferrocytochrome b5
2573. R00119: NADP+ => Nicotinamide
2574. R01269: Nicotinamide => 1-Methylnicotinamide
2575. R00137: Nicotinamide D-ribonucleotide => NAD+
2576. R01271: Nicotinamide D-ribonucleotide => Nicotinamide
2577. R02323: Nicotinamide D-ribonucleotide => N-Ribosylnicotinamide
2578. R00257: Deamino-NAD+ + L-Glutamine => NAD+
2579. R03004: Deamino-NAD+ => Nicotinate D-ribonucleotide
2580. R01724: Nicotinate D-ribonucleotide => Nicotinate
2581. R03005: Nicotinate D-ribonucleotide => Deamino-NAD+
2582. R03348: Nicotinate D-ribonucleotide => Pyridine-2,3-dicarboxylate
2583. R03346: Nicotinate D-ribonucleotide => Nicotinate D-ribonucleoside
2584. R04085: 1-Methylnicotinamide => N1-Methyl-4-pyridone-5-carboxamide + N1-Methyl-2-pyridone-5-carboxamide
2585. R02294: N-Ribosylnicotinamide => Nicotinamide
2586. R02295: Nicotinate D-ribonucleoside => Nicotinate
2587. R02971: Pantetheine => Pantetheine 4'-phosphate
2588. RE2776: Pantetheine <=> Cysteamine + Pantothenate
2589. R03018: Pantothenate => D-4'-Phosphopantothenate
2590. R00130: Dephospho-CoA => CoA
2591. R03036: Dephospho-CoA <=> Pantetheine 4'-phosphate
2592. R03035: Pantetheine 4'-phosphate => Dephospho-CoA
2593. R04230: D-4'-Phosphopantothenate + L-Cysteine => (R)-4'-Phosphopantothenoyl-L-cysteine
2594. R04233: D-4'-Phosphopantothenate + L-Cysteine => (R)-4'-Phosphopantothenoyl-L-cysteine
2595. R04391: N-((R)-Pantothenoyl)-L-cysteine => (R)-4'-Phosphopantothenoyl-L-cysteine
2596. R03269: (R)-4'-Phosphopantothenoyl-L-cysteine => Pantetheine 4'-phosphate
2597. R00174: Pyridoxal => Pyridoxal phosphate
2598. R01709: Pyridoxal => 4-Pyridoxate
2599. R01711: Pyridoxine => Pyridoxal
2600. R01909: Pyridoxine => Pyridoxine phosphate
2601. R01710: Pyridoxamine => Pyridoxal
2602. R02493: Pyridoxamine => Pyridoxamine phosphate
2603. R00278: Pyridoxine phosphate => Pyridoxal phosphate
2604. R00277: Pyridoxamine phosphate => Pyridoxal phosphate + NH3
2605. R04241: ATP + Tetrahydrofolyl-[Glu](n) + L-Glutamate => Tetrahydrofolyl-[Glu](n)
2606. R00942: Tetrahydrofolate + L-Glutamate => Tetrahydrofolyl-[Glu](2)
2607. R00943: Tetrahydrofolate + Formate => 10-Formyltetrahydrofolate
2608. R00936: Tetrahydrofolate <=> Dihydrofolate
2609. R00939: Tetrahydrofolate <=> Dihydrofolate
2610. R00937: Tetrahydrofolate <=> Folate
2611. R00940: Tetrahydrofolate <=> Folate
2612. R01222: 5,10-Methylenetetrahydrofolate <=> 5-Methyltetrahydrofolate
2613. R01218: 5,10-Methylenetetrahydrofolate <=> 5,10-Methenyltetrahydrofolate
2614. R01220: 5,10-Methylenetetrahydrofolate <=> 5,10-Methenyltetrahydrofolate
2615. R00941: 10-Formyltetrahydrofolate => Tetrahydrofolate
2616. R01654: 10-Formyltetrahydrofolate => 10-Formyltetrahydrofolyl L-glutamate
2617. R02235: Dihydrofolate <=> Folate
2618. R02236: Dihydrofolate <=> Folate
2619. R01224: 5-Methyltetrahydrofolate <=> 5,10-Methylenetetrahydrofolate
2620. R01655: 5,10-Methenyltetrahydrofolate <=> 10-Formyltetrahydrofolate
2621. R02302: 5-Formiminotetrahydrofolate => 5,10-Methenyltetrahydrofolate
2622. R02237: Dihydropteroate => Dihydrofolate
2623. R03189: 5-Formyltetrahydrofolate <=> Tetrahydrofolate
2624. R02300: 5-Formyltetrahydrofolate => 5,10-Methenyltetrahydrofolate
2625. R02301: 5-Formyltetrahydrofolate => 5,10-Methenyltetrahydrofolate
2626. R04242: Tetrahydrofolyl-[Glu](n) <=> Poly-L-glutamate + Tetrahydrofolate
2627. R05197: 10-Formyltetrahydrofolyl L-glutamate => 10-Formyltetrahydrofolylpolyglutamate
2628. RE2899: Dehydroascorbate + Dihydrolipoate <=> Ascorbate + Lipoate
2629. RE2798: Dehydroascorbate <=> (4R,5S)-4,5,6-Trihydroxy-2,3-dioxohexanoate
2630. RE2895: Phenylacetaldehyde <=> alpha-Tocopherol + Monodehydroascorbate
2631. RE2898: Monodehydroascorbate <=> Dehydroascorbate
2632. RE2503: (4R,5S)-4,5,6-Trihydroxy-2,3-dioxohexanoate <=> L-threose
2633. RE2218: 2,3-dioxo-D-gulonate => Threonate
2634. RE2897: alpha-tocotrienoxyl radical <=> alpha-Tocotrienol
2635. R03311: Cholesta-5,7-dien-3beta-ol <=> Vitamin D3
2636. R03610: Calcidiol => Calcitriol
2637. RE2240: Calcidiol => 24,25-Dihydroxyvitamin D3
2638. RE1308: Calcidiol => 23S,25-dihydroxyvitamin D3
2639. RE1306: Calcitriol => 1alpha,24R,25-trihydroxyvitamin D3
2640. RE1303: Vitamin D3 => Calcidiol
2641. RE1307: 24,25-Dihydroxyvitamin D3 => 1alpha,24R,25-trihydroxyvitamin D3
2642. RE1309: 23S,25-dihydroxyvitamin D3 => 23S,25,26-trihydroxyvitamin D3
2643. RE1310: 23S,25,26-trihydroxyvitamin D3 => 25-hydroxyvitamin D3-26,23-lactol
2644. RE1311: 25-hydroxyvitamin D3-26,23-lactol => 25-hydroxyvitamin D3-26,23-lactone
2645. RE3142: 1alpha,24R,25-trihydroxyvitamin D3 => 24-oxo-1alpha,25-dihydroxyvitamin D3
2646. RE2975: 24-oxo-1alpha,25-dihydroxyvitamin D3 => 24-oxo-1alpha,23,25-trihydroxyvitamin D3
2647. RE3143: 24,25,26,27-tetranor-1alpha,23-dihydroxyvitamin D3 => 24,25,26,27-tetranor-23-oxo-hydroxyvitamin D3
2648. RE3144: 24,25,26,27-tetranor-23-oxo-hydroxyvitamin D3 => 1alpha-hydroxy-23-carboxy-24,25,26,27-tetranorvitamin D3
2649. RE2326: Phenylacetaldehyde + peroxyl radical <=> 8alpha-hydroxytocopherone + 7,8-epoxy-8alpha-hydroperoxytocopherone
2650. RE2376: Phenylacetaldehyde + peroxyl radical <=> 7,8-epoxy-8alpha-hydroperoxytocopherone + 4alpha,5-epoxy-8alpha-hydroperoxytocopherone
2651. RE2325: alpha-Tocopherol + Ubiquinone-10 <=> ubiquinol-10 + Phenylacetaldehyde
2652. RE2706: alpha-Tocopherol <=> Phenylacetaldehyde
2653. RE2387: alpha-Tocopherol => 13'-hydroxy-alpha-tocopherol
2654. RE2327: Ubiquinone-10 + alpha-tocopheryl hydroquinone <=> ubiquinol-10 + alpha-tocopheryl quinone
2655. RE3464: alpha-Tocotrienol => 13'-hydroxy-alpha-tocotrienol
2656. RE2948: (+)-gama-tocopherol + peroxynitrite <=> 5-nitro-gama-tocopherol
2657. RE2382: (+)-gama-tocopherol => 13'-hydroxy-gama-tocopherol
2658. RE2704: (+)-gama-tocopherol <=> gama-tocopheroxyl radical
2659. RE3439: gama-tocotrienol => 13'-dihydroxy-gama-tocotrienol
2660. RE3471: 13'-carboxy-gama-tocopherol => 11'-carboxy-gama-chromanol
2661. RE2533: peroxynitrite <=> nitrosoperoxycarbonate
2662. RE2398: 13'-hydroxy-gama-tocopherol => 13'-carboxy-gama-tocopherol
2663. RE2390: 11'-carboxy-gama-chromanol => 9'-carboxy-gama-chromanol
2664. RE2697: 9'-carboxy-gama-chromanol => 7'-carboxy-gama-chromanol
2665. RE2392: 7'-carboxy-gama-chromanol => 5'-carboxy-gama-chromanol
2666. RE2796: 5'-carboxy-gama-chromanol => gama-carboxyethyl-hydroxychroman
2667. RE2373: 8alpha-hydroxytocopherone <=> alpha-tocopheryl quinone
2668. RE2375: 7,8-epoxy-8alpha-hydroperoxytocopherone <=> 5,6-epoxy-alpha-tocopheryl quinone
2669. RE2377: 4alpha,5-epoxy-8alpha-hydroperoxytocopherone <=> 2,3-epoxy-alpha-tocopheryl quinone
2670. RE2383: 13'-hydroxy-alpha-tocopherol => 13'-carboxy-alpha-tocopherol
2671. RE3472: 13'-carboxy-alpha-tocopherol => 11'-carboxy-alpha-chromanol
2672. RE3473: 7'-carboxy-alpha-chromanol => 5'-carboxy-alpha-chromanol
2673. RE2396: 5'-carboxy-alpha-chromanol => 3'-carboxy-alpha-chromanol
2674. RE3442: 11'-carboxy-gama-tocotrienol => 9'-carboxy-gama-tocotrienol
2675. RE2576: 9'-carboxy-gama-tocotrienol => 7'-carboxy-gama-tocotrienol
2676. RE3461: 7'-carboxy-gama-tocotrienol => 5'-carboxy-gama-chromanol
2677. RE3466: 7'-carboxy-alpha-tocotrienol => 5'-carboxy-alpha-chromanol
2678. RE3463: 11'-carboxy-alpha-tocotrienol => 9'-carboxy-alpha-tocotrienol
2679. RE2700: 11'-carboxy-alpha-chromanol => 9'-carboxy-alpha-chromanol
2680. RE2394: 9'-carboxy-alpha-chromanol => 7'-carboxy-alpha-chromanol
2681. RE2705: gama-tocopheroxyl radical <=> 5-nitro-gama-tocopherol
2682. RE3636: gama-tocopheroxyl radical <=> 8alpha-hydroxy-gama-tocopherone
2683. RE3438: 13'-carboxy-gama-tocotrienol => 11'-carboxy-gama-tocotrienol
2684. RE3440: 13'-hydroxy-gama-tocotrienol => 13'-carboxy-gama-tocotrienol
2685. RE3295: 8alpha-hydroxy-gama-tocopherone <=> gama-tocopheryl quinone
2686. RE3370: 13'-hydroxy-alpha-tocotrienol => 13'-carboxy-alpha-tocotrienol
2687. RE3468: 13'-carboxy-alpha-tocotrienol => 11'-carboxy-alpha-tocotrienol
2688. R01074: Biotin => Biotinyl-5'-AMP
2689. R01077: N6-D-Biotinyl-L-lysine => Biotin + L-Lysine
2690. R03645: Vitamin K <=> Vitamin K epoxide
2691. R03643: Vitamin K <=> Reduced Vitamin K
2692. R07000: Naphthalene => (1R,2S)-Naphthalene 1,2-oxide
2693. R07001: Naphthalene => (1S,2R)-Naphthalene 1,2-oxide
2694. R07017: Naphthalene-1,2-diol <=> 1,2-Naphthoquinone
2695. R07015: 1,2-Dihydronaphthalene-1,2-diol <=> Naphthalene-1,2-diol
2696. R07016: 1,2-Dihydronaphthalene-1,2-diol => 1,2-Dihydroxy-3,4-epoxy-1,2,3,4-tetrahydronaphthalene
2697. R07098: Trichloroethene => TCE epoxide
2698. R07099: Trichloroethene => Chloral
2699. R07100: Trichloroethene <=> S-(1,2-Dichlorovinyl)glutathione
2700. R07105: Chloral hydrate <=> Trichloroethanol
2701. R07104: Chloral hydrate <=> Trichloroacetate
2702. R07107: Trichloroethanol => Trichloroacetate
2703. R07106: Trichloroethanol <=> Trichloroethanol glucuronide
2704. R07079: Benzpyrene => Benzo[a]pyrene-9,10-oxide
2705. R07080: Benzpyrene => Benzo[a]pyrene-7,8-oxide
2706. R07081: Benzpyrene => Benzo[a]pyrene-4,5-oxide
2707. RN0020: Benzpyrene => Benzo[a]pyrene-2,3-oxide
2708. R07066: Bromobenzene => Bromobenzene-3,4-oxide
2709. R07068: Bromobenzene => Bromobenzene-2,3-oxide
2710. R07112: 1,2-Dibromoethane => 2-Bromoacetaldehyde + Hydrobromic acid
2711. R07113: 1,2-Dibromoethane <=> Glutathione episulfonium ion + Hydrobromic acid
2712. R07102: TCE epoxide <=> Dichloroacetyl chloride
2713. R07123: Trichloroacetate <=> Dichloroacetate
2714. R07020: beta-Naphthol => Naphthalene-1,2-diol
2715. R07018: alpha-Naphthol <=> 1,4-Dihydroxynaphthalene
2716. R07089: 1,1-Dichloroethylene => 1,1-Dichloroethylene epoxide
2717. R07088: 1,1-Dichloroethylene => 2,2-Dichloroacetaldehyde
2718. R07090: 1,1-Dichloroethylene => Chloroacetyl chloride
2719. R07028: 1-Nitronaphthalene <=> 1-Nitrosonaphthalene
2720. R07022: 1-Nitronaphthalene => 1-Nitronaphthalene-5,6-oxide
2721. R07021: 1-Nitronaphthalene => 1-Nitronaphthalene-7,8-oxide
2722. R07075: 4-Bromophenol => 4-Bromophenol-2,3-epoxide
2723. R07087: 9-Hydroxybenzo[a]pyrene => 9-Hydroxybenzo[a]pyrene-4,5-oxide
2724. R07019: 1,4-Dihydroxynaphthalene <=> 1,4-Naphthoquinone
2725. R07013: (1R,2S)-Naphthalene 1,2-oxide <=> 1,2-Dihydronaphthalene-1,2-diol
2726. R07011: (1R,2S)-Naphthalene 1,2-oxide <=> beta-Naphthol
2727. R07009: (1R,2S)-Naphthalene 1,2-oxide <=> alpha-Naphthol
2728. R07002: (1R,2S)-Naphthalene 1,2-oxide <=> (1R)-Hydroxy-(2R)-glutathionyl-1,2-dihydronaphthalene
2729. R07014: (1S,2R)-Naphthalene 1,2-oxide <=> 1,2-Dihydronaphthalene-1,2-diol
2730. R07012: (1S,2R)-Naphthalene 1,2-oxide <=> beta-Naphthol
2731. R07010: (1S,2R)-Naphthalene 1,2-oxide <=> alpha-Naphthol
2732. R07004: (1S,2R)-Naphthalene 1,2-oxide <=> (1S)-Hydroxy-(2S)-glutathionyl-1,2-dihydronaphthalene
2733. R07003: (1S,2R)-Naphthalene 1,2-oxide <=> (1R)-Glutathionyl-(2R)-hydroxy-1,2-dihydronaphthalene
2734. R07029: 1-Nitrosonaphthalene <=> N-Hydroxy-1-aminonaphthalene
2735. R07030: N-Hydroxy-1-aminonaphthalene <=> 1-Naphthylamine
2736. R07005: (1R)-Hydroxy-(2R)-glutathionyl-1,2-dihydronaphthalene <=> (1R)-Hydroxy-(2R)-N-acetyl-L-cysteinyl-1,2-dihydronaphthalene
2737. R07008: (1S)-Hydroxy-(2S)-glutathionyl-1,2-dihydronaphthalene <=> (1S)-Hydroxy-(2S)-N-acetyl-L-cysteinyl-1,2-dihydronaphthalene
2738. R07006: (1R)-Glutathionyl-(2R)-hydroxy-1,2-dihydronaphthalene <=> (1R)-N-Acetyl-L-cysteinyl-(2R)-hydroxy-1,2-dihydronaphthalene
2739. R07007: (1R)-Glutathionyl-(2R)-hydroxy-1,2-dihydronaphthalene <=> (1R,2R)-3-[(1,2-Dihydro-2-hydroxy-1-naphthalenyl)thio]-2-
2740. R07027: 1-Nitronaphthalene-5,6-oxide <=> 1-Nitro-5,6-dihydroxy-dihydronaphthalene
2741. R07025: 1-Nitronaphthalene-5,6-oxide <=> 1-Nitro-5-hydroxy-6-glutathionyl-5,6-dihydronaphthalene
2742. R07026: 1-Nitronaphthalene-5,6-oxide <=> 1-Nitro-5-glutathionyl-6-hydroxy-5,6-dihydronaphthalene
2743. R07023: 1-Nitronaphthalene-7,8-oxide <=> 1-Nitro-7-hydroxy-8-glutathionyl-7,8-dihydronaphthalene
2744. R07024: 1-Nitronaphthalene-7,8-oxide <=> 1-Nitro-7-glutathionyl-8-hydroxy-7,8-dihydronaphthalene
2745. R07073: Bromobenzene-3,4-oxide <=> 4-Bromophenol
2746. R07071: Bromobenzene-3,4-oxide <=> Bromobenzene-3,4-dihydrodiol
2747. R07069: Bromobenzene-3,4-oxide <=> 3,4-Dihydro-3-hydroxy-4-S-glutathionyl bromobenzene
2748. R07074: Bromobenzene-2,3-oxide <=> 2-Bromophenol
2749. R07072: Bromobenzene-2,3-oxide <=> Bromobenzene-2,3-dihydrodiol
2750. R07070: Bromobenzene-2,3-oxide <=> 2,3-Dihydro-2-S-glutathionyl-3-hydroxy bromobenzene
2751. R07077: 4-Bromocatechol <=> 4-Bromo-3,5-cyclohexadiene-1,2-dione
2752. R07078: Bromobenzene-3,4-dihydrodiol <=> 4-Bromocatechol
2753. R07076: 4-Bromophenol-2,3-epoxide <=> 4-Bromocatechol
2754. R07086: Benzo[a]pyrene-9,10-oxide <=> 9-Hydroxybenzo[a]pyrene
2755. RN0023: Benzo[a]pyrene-9,10-oxide <=> Benzo[a]pyrene-9,10-diol
2756. R07082: Benzo[a]pyrene-7,8-oxide <=> Benzo[a]pyrene-7,8-diol
2757. R07083: Benzo[a]pyrene-4,5-oxide <=> 4,5-Dihydro-4-hydroxy-5-S-glutathionyl-benzo[a]pyrene
2758. RN0022: Benzo[a]pyrene-4,5-oxide <=> Benzo[a]pyrene-4,5-diol
2759. R07085: Benzo[a]pyrene-7,8-diol => Benzo[a]pyrene-7,8-dihydrodiol-9,10-oxide
2760. R07084: Benzo[a]pyrene-7,8-diol <=> 7,8-Dihydro-7-hydroxy-8-S-glutathionyl-benzo[a]pyrene
2761. R07092: 1,1-Dichloroethylene epoxide <=> 2-(S-Glutathionyl)acetyl chloride
2762. R07095: 2,2-Dichloroacetaldehyde <=> 2,2-Dichloro-1,1-ethanediol
2763. R07091: 2,2-Dichloroacetaldehyde <=> S-(2,2-Dichloro-1-hydroxy)ethyl glutathione
2764. R07096: Chloroacetyl chloride <=> Chloroacetic acid
2765. R07093: Chloroacetyl chloride <=> S-(2-Chloroacetyl)glutathione
2766. R07124: 2-(S-Glutathionyl)acetyl glutathione <=> 2-S-Glutathionyl acetate
2767. R07097: 2-(S-Glutathionyl)acetyl chloride <=> 2-S-Glutathionyl acetate
2768. R07094: 2-(S-Glutathionyl)acetyl chloride <=> 2-(S-Glutathionyl)acetyl glutathione
2769. R07101: Chloral <=> Chloral hydrate
2770. R07103: Dichloroacetyl chloride <=> Dichloroacetate
2771. R07116: 2-Bromoacetaldehyde <=> S-(Formylmethyl)glutathione + Hydrobromic acid
2772. R07114: S-(Formylmethyl)glutathione <=> Thiodiacetic acid
2773. R07115: S-(Formylmethyl)glutathione <=> Thiodiacetic acid sulfoxide
2774. R07120: S-(Formylmethyl)glutathione <=> S-(2-Hydroxyethyl)glutathione
2775. R07117: Glutathione episulfonium ion <=> S-(2-Hydroxyethyl)glutathione
2776. R07119: Glutathione episulfonium ion <=> S-[2-(N7-Guanyl)ethyl]-N-acetyl-L-cysteine
2777. R07118: S-(2-Hydroxyethyl)glutathione <=> S-(2-Hydroxyethyl)-N-acetyl-L-cysteine
2778. RN0024: Benzo[a]pyrene-2,3-diol => Benzo[a]pyrene-2,3-diol glucuronoside
2779. RN0025: Benzo[a]pyrene-4,5-diol => Benzo[a]pyrene-4,5-diol glucuronoside
2780. RN0026: Benzo[a]pyrene-9,10-diol => Benzo[a]pyrene-9,10-diol glucuronoside
2781. RN0021: Benzo[a]pyrene-2,3-oxide <=> Benzo[a]pyrene-2,3-diol
2782. RN0030: Dibenzo[a,l]pyrene => Dibenzo[a,l]pyrene-11,12-epoxide
2783. RN0031: Dibenzo[a,l]pyrene-11,12-epoxide <=> Dibenzo[a,l]pyrene-11,12-diol
2784. RN0032: Dibenzo[a,l]pyrene-11,12-diol => Dibenzo[a,l]pyrene-11,12-diol-13,14-epoxide
2785. RN0027: 7,12-Dimethylbenz[a]anthracene => 7,12-Dimethylbenz[a]anthracene-3,4-oxide
2786. RN0028: 7,12-Dimethylbenz[a]anthracene-3,4-oxide <=> 7,12-Dimethylbenz[a]anthracene-3,4-diol
2787. RN0029: 7,12-Dimethylbenz[a]anthracene-3,4-diol => 7,12-Dimethylbenz[a]anthracene-3,4-diol-1,2-epoxide
2788. R00078: iron <=> iron
2789. R00292: UDPglucose => Amylose
2790. R00725: D-Glucose => D-Glucose 6-phosphate
2791. R00629: 3'-Phosphoadenylyl sulfate => Adenosine 3',5'-bisphosphate
2792. R00801: Sucrose => D-Fructose + D-Glucose
2793. R00802: Sucrose => beta-D-Fructose + alpha-D-Glucose
2794. R00876: D-Fructose => D-Fructose 6-phosphate
2795. R00289: D-Glucose 1-phosphate => UDPglucose
2796. R01718: Isomaltose => alpha-D-Glucose
2797. R00772: D-Mannose 6-phosphate <=> D-Fructose 6-phosphate
2798. R05196: (1,4-alpha-D-Glucosyl)n + Glucose <=> Maltose
2799. R01790: Starch <=> alpha-D-Glucose
2800. R02109: Starch <=> Amylose
2801. R02111: Starch => Amylose + D-Glucose 1-phosphate
2802. R02108: Starch => Dextrin
2803. R02123: Retinal <=> Retinoate
2804. R02364: Quinone <=> Semiquinone
2805. R02389: Bilirubin => Bilirubin beta-diglucuronide
2806. R02363: Hydroquinone + Oxygen => Quinone + H2O
2807. R01778: (3S)-3-Hydroxyacyl-CoA <=> 3-Oxoacyl-CoA
2808. R02110: Amylose <=> Starch
2809. R01791: Dextrin <=> alpha-D-Glucose
2810. R00010: alpha,alpha-Trehalose => D-Glucose
2811. R03486: beta-D-Galactosyl-1,4-beta-D-glucosylceramide => Trihexosylceramide
2812. R04493: beta-D-Galactosyl-1,4-beta-D-glucosylceramide => N-Acetyl-D-glucosaminyl-1,3-beta-D-galactosyl-1,4-D-
2813. R03527: D-Glucoside => alpha-D-Glucose
2814. R03920: beta-D-Fructose => beta-D-Fructose 6-phosphate
2815. R02957: D-Glucuronolactone <=> D-Glucarate
2816. R01959: L-Formylkynurenine <=> L-Kynurenine
2817. R04182: Globoside => N-Acetyl-D-galactosaminyl-N-Acetyl-D-galactosaminyl-1,3-D-
2818. R03259: 3',5'-Cyclic nucleotide <=> Nucleoside 5'-phosphate
2819. R05631: Trihexosylceramide => Globoside
2820. R04656: beta-D-Galactosyl-1,4-N-acetyl-beta-D-glucosaminyl-1,3-beta-D- <=> alpha-N-Acetylneuraminyl-2,3-beta-D-galactosyl-1,4-N-acetyl-beta-D-
2821. R04671: 4alpha-Methylcholesta-8-en-3beta-ol <=> Methostenol
2822. R06893: 4-Hydroxyphenyl acetate <=> Hydroquinone + Acetate
2823. RE2675: NAD(P)H => ceramide d18:1(4c)
2824. RE2696: hydroxyl radical <=> HO-